# PHKA1
Organism: Homo sapiens
Modification: phosphorylation
Protein name: Phosphorylase b kinase regulatory subunit alpha, skeletal muscle isoform

Substrates and sites (the sources may list a subunit or partner of the modifying enzyme):
1. PHKA1: Ser972 [HPRD, KEA, PhosphoSite, SIGNOR, phosphoELM; PMID 10487978, 18669648, 2108025]; Ser985 [HPRD, KEA, PhosphoSite, SIGNOR, phosphoELM; PMID 10487978, 18669648, 2108025]; Ser1007 [HPRD, KEA, SIGNOR, phosphoELM; PMID 10487978, 2108025]; Ser1018 [HPRD, KEA, PhosphoSite, phosphoELM; PMID 10487978]
2. PYGB: Ser15 [PhosphoSite]